Ligand: SLC29A2+NT5E
Organism: Homo sapiens

Receptors in cell-cell communication lists:
1. ADORA1 (Adenosine receptor A1): listed by CellChatDB v2; Adenosine signalling; non-protein signaling; PMID 32514148
2. ADORA2A (Adenosine receptor A2a): listed by CellChatDB v2; Adenosine signalling; non-protein signaling; PMID 32514148
3. ADORA2B (Adenosine receptor A2b): listed by CellChatDB v2; Adenosine signalling; non-protein signaling; PMID 32514148
4. ADORA3 (Adenosine receptor A3): listed by CellChatDB v2; Adenosine signalling; non-protein signaling; PMID 32514148